Relations of Homo sapiens HKDC1 in Comparative Toxicogenomics Database, through Pathway Commons
Pathway Commons computed the links between genes from records about chemicals. Many just mean that two genes share a chemical or a treatment in the cited papers.

HKDC1 is affected by 17beta-estradiol [PMID 20106945]; 2,2',4,4',5,5'-hexachlorobiphenyl [PMID 23146750]; 2,2',4,4'-Tetrabromodiphenyl ether [PMID 23146750]; 2,3,7,8-tetrachlorodibenzodioxine [PMID 20106945, 21632981]; 2-palmitoylglycerol [PMID 37199045]; 3,3',4,4',5-pentachlorobiphenyl [PMID 23146750]; BKM120 [PMID 36139627]; CGP 52608 [PMID 28238834]; Copper [PMID 20971185]; N(alpha)-methyl-L-tryptophan [PMID 31054353]; N-Nitrosopyrrolidine [PMID 32234424]; Silver [PMID 26014281]; Yessotoxin [PMID 30679557]; aflatoxin B1 [PMID 27153756]; aristolochic acid A [PMID 33212167]; azaspiracid [PMID 28939011]; belinostat [PMID 27188386]; benzo[a]pyrene [PMID 20106945, 26238291, 27195522, 34015484]; bisphenol A [PMID 20170705, 23146750, 29275510, 30248606, 30903817, 30951980 and 1 more]; cisplatin [PMID 27392435]; copper(II) sulfate [PMID 19549813]; crocidolite asbestos [PMID 25757056]; cyclosporin A [PMID 19159671, 20106945, 25562108]; folic acid [PMID 21867686]; ivermectin [PMID 32959892].
HKDC1 is affected by paracetamol [PMID 25704631, 29067470]; perfluorononanoic acid [PMID 32588087]; perfluorooctanoic acid [PMID 17560707, 19162173, 23146750]; phenobarbital [PMID 19159669]; polychlorobiphenyl [PMID 21334430]; propanal [PMID 26079696]; sodium arsenite [PMID 34032870]; sotorasib [PMID 36139627]; sulforaphane [PMID 31838189]; temozolomide [PMID 31758290]; torkinib [PMID 30679557]; trametinib [PMID 36139627]; tris(2-butoxyethyl) phosphate [PMID 29024780]; valproic acid [PMID 29154799, 37505509].
HKDC1 is in a complex with RORA.